Simplified metabolic pathway for CoA biosynthesis in Saccharomyces cerevisiae
Increasing n-butanol production with Saccharomyces cerevisiae by optimizing acetyl-CoA synthesis, NADH levels and trans-2-enoyl-CoA reductase expression. Virginia Schadeweg, et al. Biotechnol Biofuels. 2016;9:257. PMC5123364, F1

Simplified metabolic pathway for CoA biosynthesis in Saccharomyces cerevisiae. Shown are the relevant steps in yeast’s metabolism for endogenous synthesis of free CoA. The precursor pantothenate can be taken from medium via transporter Fen2 or can be synthesized endogenously from amino acids

Candidate Homo sapiens genes, from OCR of the figure and alias matching: APRT, MFAP1, ATP8A2, CACNB1, STARD3, NPDC1, NLRP12, RBM14, WDTC1, SLC25A1, NLRP10, CACNB2, PGAP3, MATN1, CACNB3, CACNB4
